sep00261 in Staphylococcus epidermidis ATCC 12228
Subsystem of Genome-scale metabolic model of Staphylococcus epidermidis ATCC 12228 (BioModels MODEL2012220002), a genome-scale metabolic model of Staphylococcus epidermidis ATCC 12228. It holds 6 reactions and 7 genes.

- L-Aspartate 4-semialdehyde + Nicotinamide adenine dinucleotide phosphate + Phosphate ⇌ 4-Phospho-L-aspartate + H+ + Nicotinamide adenine dinucleotide phosphate - reduced in the cytosol. Aspartate-semialdehyde dehydrogenase (EC 1.2.1.11), encoded by NP_764629.1.
- L-Aspartate + ATP → 4-Phospho-L-aspartate + ADP in the cytosol. Aspartate kinase (EC 2.7.2.4), encoded by NP_764563.1 or NP_764628.1.
- L-Aspartate 4-semialdehyde + Pyruvate → 2,3-Dihydrodipicolinate + H+ + 2 H2O in the cytosol. Dihydrodipicolinate synthase, encoded by NP_764630.1.
- 2,3-Dihydrodipicolinate + H+ + Nicotinamide adenine dinucleotide phosphate - reduced → Nicotinamide adenine dinucleotide phosphate + 2,3,4,5-Tetrahydrodipicolinate in the cytosol. Dihydrodipicolinate reductase (NADPH) (EC 1.3.1.26), encoded by NP_764631.1.
- ATP + H+ + Sulfate → Adenosine 5'-phosphosulfate + Diphosphate in the cytosol. Sulfate adenylyltransferase (EC 2.7.7.4), encoded by NP_764275.1 or NP_765730.1.
- 2-Dehydropantoate ⇌ 3-Methyl-2-oxobutanoate + Formaldehyde in the cytosol. 2-dehydropantoate formaldehyde-lyase (3-methyl-2-oxobutanoate-forming) (EC 2.1.2.11, 4.1.2.12), encoded by NP_765730.1.

Genes: NP_764629.1, NP_764563.1, NP_764628.1, NP_764631.1, NP_764630.1, NP_764275.1, NP_765730.1